EC 6.3.4.4, adenylosuccinate synthase (SABIO-RK enzyme)
Other names: IMP:L-aspartate ligase (GDP-forming); IMP---aspartate ligase; adenylosuccinate synthetase; succinoadenylic kinosynthetase; succino-AMP synthetase
Class: Ligases > Forming carbon-nitrogen bonds > Other carbon--nitrogen ligases

Reactions measured:
- L-Aspartate + GTP + IMP <-> Phosphate + GDP + N6-(1,2-Dicarboxyethyl)-AMP
- Adenylosuccinate synthetase + Guanosine 5'-O-[S-(4-bromo-2,3-dioxobutyl)thio]phosphate <-> Enzyme-ligand complex
- IMP + Adenylosuccinate synthetase <-> Enzyme-ligand complex